MNXR201657: reaction in the MetaNetX namespace

Reaction: diphosphate + fusoxypene B = (2E,6E,10E,14E)-geranylfarnesyl diphosphate
Mass and charge balanced.
Compounds:
- diphosphate (MNXM11; chebi:33019), HO7P2, charge -3, SMILES [H]OP(=O)([O-])OP(=O)([O-])[O-]
- fusoxypene B (MNXM1377556; chebi:191386), C25H40, charge 0, SMILES C=C1CC[C@@]23[C@H](C)CC[C@@H]2[C@@]3(C)[C@@H]2C[C@@H]3[C@H](C(C)C)CC[C@@]3(C)C[C@@H]12
- (2E,6E,10E,14E)-geranylfarnesyl diphosphate (MNXM732668; chebi:57907), C25H41O7P2, charge -3, SMILES CC(C)=CCC/C(C)=C/CC/C(C)=C/CC/C(C)=C/CC/C(C)=C/COP(=O)([O-])OP(=O)([O-])[O-]

The same reaction in each source database:
- Rhea 71983: (2E,6E,10E,14E)-geranylfarnesyl diphosphate = fusoxypene B + diphosphate
